LINC00668 (Homo sapiens): relations recorded in Comparative Toxicogenomics Database

LINC00668 is affected by dicrotophos [PMID 28302478]; prothioconazole [PMID 35048155]; triclosan [PMID 30510588]; tris(2-butoxyethyl) phosphate [PMID 29024780].